A human disease entry

Genes:
- EVC1 (EvC ciliary complex subunit 1)
- EVC2 (EvC ciliary complex subunit 2)

Pathways:
- Hedgehog signaling pathway (hsa04340)

Networks:
- HH signaling (nt06501)

This disease is Weyers acrofacial dysostosis.
KEGG disease H02158
Also called: Curry-Hall syndrome
Category: Congenital malformation

Weyers acrofacial dysostosis (WAD), also known as Curry-Hall syndrome, is an autosomal dominant condition with dental anomalies, nail dystrophy, postaxial polydactyly, and mild short stature. It is caused by mutations in EVC1 or EVC2 genes. Both EVC1 and EVC2 localize to the basal bodies of primary cilia and play a role in hedgehog signaling.

Parent group:
- Acrofacial dysostosis

Classification:
- Human diseases in ICD-11 classification > 20 Developmental anomalies > Multiple developmental anomalies or syndromes > LD25  Syndromes with face or limb anomalies as a major feature
- Pathway-based classification of diseases > Signal transduction > nt06501  HH signaling

Cross-references:
- ICD-11: LD25.2
- MeSH: C536695
- OMIM: 193530

References:
- Howard TD et al. Autosomal dominant postaxial polydactyly, nail dystrophy, and dental abnormalities map to chromosome 4p16, in the region containing the Ellis-van Creveld syndrome locus. Am J Hum Genet 61:1405-12 (1997) PMID:9399901
- Ruiz-Perez VL and Goodship JA. Ellis-van Creveld syndrome and Weyers acrodental dysostosis are caused by cilia-mediated diminished response to hedgehog ligands. Am J Med Genet C Semin Med Genet 151C:341-51 (2009) doi:10.1002/ajmg.c.30226
- D'Asdia MC et al. Novel and recurrent EVC and EVC2 mutations in Ellis-van Creveld syndrome and Weyers acrofacial dyostosis. Eur J Med Genet 56:80-7 (2013) doi:10.1016/j.ejmg.2012.11.005
